Pathway: siroheme biosynthesis
Organism: Methanocaldococcus jannaschii (strain ATCC 43067 / DSM 2661 / JAL-1 / JCM 10045 / NBRC 100440) (Methanococcus jannaschii)

Class: Porphyrin-containing compound metabolism

Sub-pathway: sirohydrochlorin from precorrin-2
Step 1 of 1: Putative precorrin-2 dehydrogenase, gene MJ0140, UniProt Q57605, EC 1.3.1.76
  precorrin-2 + NAD(+) = sirohydrochlorin + NADH + 2 H(+) [RHEA:15613]
  Function: Involved in the archaeal biosynthesis of heme. Catalyzes the oxiation of precorrin-2 into sirohydroclorin (By similarity).
